Accumulation, Triglyceride leads to Increase, Lipid droplet
Key event relationship 3544, AOP-Wiki
Upstream event: Accumulation, Triglyceride
Downstream event: Increase, Lipid droplet

Part of:
- Mineralocorticoid Receptor Activation Leading to Increased Body Mass Index (AOP 580)